Relations of Homo sapiens GPHN in Comparative Toxicogenomics Database, through Pathway Commons
This database curates links between chemicals and genes. Its gene-to-gene pairs are inferred by rule, often only because both genes are linked to the same chemical, so the cited papers may not show a direct effect.

GPHN has its expression controlled by FGF2 [PMID 37664457]; PPARA [PMID 19710929].
GPHN has its state changed by AQP7 [PMID 11972053, 32406909]; AQP9 [PMID 11972053, 19341753, 32406909]; AS3MT [PMID 28537708, 32406909]; CTSL [PMID 23968587, 32406909]; GSTO1 [PMID 16930657, 32406909]; OGA; PNP [PMID 12928150, 19248796, 32406909]; SLCO1B1 [PMID 16479312, 32406909].
GPHN is affected by (-)-epigallocatechin 3-gallate [PMID 22079256]; 2-methylcholine [PMID 21179406]; 4,4'-sulfonyldiphenol [PMID 31601247]; FR900359 [PMID 37730182]; Heliotrine [PMID 26100227]; O-methyleugenol [PMID 32234424]; Senkirkine [PMID 26100227]; aflatoxin B1 [PMID 20106945, 27153756, 30157460]; all-trans-retinoic acid [PMID 33167477]; aristolochic acid A [PMID 33212167]; arsenite(3-) [PMID 32406909]; atrazine [PMID 22378314]; benzo[a]pyrene [PMID 19770486, 20106945, 21632981, 26238291, 27901495, 32234424]; benzo[a]pyrene diol epoxide I [PMID 19150397, 20018196, 20382639, 26238291]; benzo[e]pyrene [PMID 30157460]; bisphenol F [PMID 31601247]; bortezomib [PMID 20977926]; cadmium dichloride [PMID 25596134]; caffeine [PMID 35688186]; carbamazepine [PMID 25979313]; chloroacetaldehyde [PMID 25596134]; cisplatin [PMID 19561079, 25596134, 27392435]; coumarin [PMID 35688186]; cyclosporin A [PMID 20106945, 25562108, 25596134]; dioxygen [PMID 25596134].
GPHN is affected by doxorubicin [PMID 29803840]; enzyme inhibitor [PMID 23301498]; fenofibrate [PMID 25596134]; fulvestrant [PMID 31601247]; ivermectin [PMID 32959892]; methapyrilene [PMID 30157460]; nickel sulfate [PMID 22714537]; pirinixic acid [PMID 19710929]; potassium chromate [PMID 22079256]; pyrrolizidine alkaloid [PMID 26100227]; senecionine [PMID 26100227]; sunitinib [PMID 31533062]; testosterone [PMID 33359661]; urethane [PMID 28818685]; valproic acid [PMID 23179753, 25979313, 29154799].
GPHN is in a complex with G3BP1.